One subsystem of iBWG_1329, a genome-scale metabolic model of Escherichia coli BW2952: 228 reactions and 180 genes (part 2 of 2).

reaction | equation | compartment | EC | gene rule | PMID
Formaldehyde glutathione ligase (spontaneous) | Formaldehyde + Reduced glutathione ⇌ Hydroxymethylglutathione | cytosol | 4.4.1.22 | none (spontaneous) | -
Formaldehyde dehydrogenase | Hydroxymethylglutathione + Nicotinamide adenine dinucleotide ⇌ S-Formylglutathione + H+ + Nicotinamide adenine dinucleotide - reduced | cytosol | 1.1.1.284 | BWG_RS01370 | -
S-Formylglutathione hydralase | S-Formylglutathione + H2O → Formate + Reduced glutathione + H+ | cytosol | 3.1.2.12 | BWG_RS10710 or BWG_RS01365 | -
Glutathione oxidoreductase | Oxidized glutathione + H+ + Nicotinamide adenine dinucleotide phosphate - reduced ⇌ 2 Reduced glutathione + Nicotinamide adenine dinucleotide phosphate | cytosol | 1.8.1.7 | BWG_RS17590 | -
O-Phospho-4-hydroxy-L-threonine:2-oxoglutarate aminotransferase | L-Glutamate + 2-Oxo-3-hydroxy-4-phosphobutanoate ⇌ 2-Oxoglutarate + O-Phospho-4-hydroxy-L-threonine | cytosol | 2.6.1.52 | BWG_RS04240 | -
2-succinyl-5-enolpyruvyl-6-hydroxy-3-cyclohexene-1-carboxylate synthase | 2-Oxoglutarate + H+ + Isochorismate → 2-succinyl-5-enolpyruvyl-6-hydroxy-3-cyclohexene-1-carboxylate + CO2 | cytosol | 2.2.1.9 | BWG_RS11265 | -
2-succinyl-6-hydroxy-2,4-cyclohexadiene 1-carboxylate synthase | 2-succinyl-5-enolpyruvyl-6-hydroxy-3-cyclohexene-1-carboxylate → 2-Succinyl-6-hydroxy-2,4-cyclohexadiene-1-carboxylate + Pyruvate | cytosol | 4.2.99.20 | BWG_RS11260 | -
O-succinylbenzoate-CoA synthase | 2-Succinyl-6-hydroxy-2,4-cyclohexadiene-1-carboxylate → H2O + O-Succinylbenzoate | cytosol | 4.2.1.113 | BWG_RS11250 | -
O-succinylbenzoate-CoA ligase | ATP + Coenzyme A + O-Succinylbenzoate → AMP + Diphosphate + O-Succinylbenzoyl-CoA | cytosol | 6.2.1.26 | BWG_RS11245 | -
1,4-dihydroxy-2-napthoyl-CoA synthase | H+ + O-Succinylbenzoyl-CoA → 1,4-dihydroxy-2-napthoyl-CoA + H2O | cytosol | - | BWG_RS11255 | -
1,4-dihydroxy-2-napthoyl-CoA thioesterase | 1,4-dihydroxy-2-napthoyl-CoA + H2O → Coenzyme A + 1,4-Dihydroxy-2-naphthoate + H+ | cytosol | - | BWG_RS03350 | -
Naphthoate synthase | O-Succinylbenzoyl-CoA → Coenzyme A + 1,4-Dihydroxy-2-naphthoate | cytosol | 4.1.3.36 | BWG_RS11255 | -
4-Hydroxy-L-threonine synthase | H2O + O-Phospho-4-hydroxy-L-threonine → 4-Hydroxy-L-threonine + Phosphate | cytosol | 4.2.3.1 | BWG_RS00020 | -
4-Hydroxy-L-threonine kinase | 4-Hydroxy-L-threonine + ATP → ADP + H+ + O-Phospho-4-hydroxy-L-threonine | cytosol | 2.7.1 | BWG_RS00015 | -
4-amino-2-methyl-5-phosphomethylpyrimidine synthetase | 5-amino-1-(5-phospho-D-ribosyl)imidazole + H2O + Nicotinamide adenine dinucleotide → 4-Amino-2-methyl-5-phosphomethylpyrimidine + 2 Formate + 3 H+ + Nicotinamide adenine dinucleotide - reduced | cytosol | - | BWG_RS20210 | -
Phosphomethylpyrimidine kinase | 4-Amino-2-methyl-5-phosphomethylpyrimidine + ATP → 2-Methyl-4-amino-5-hydroxymethylpyrimidine diphosphate + ADP | cytosol | 2.7.4.7 | BWG_RS10435 | -
2-Methyl-4-amino-5-hydroxymethylpyrimidine diphosphatase | 2-Methyl-4-amino-5-hydroxymethylpyrimidine diphosphate + H2O → 4-Amino-2-methyl-5-phosphomethylpyrimidine + H+ + Phosphate | cytosol | - | BWG_RS01840 or BWG_RS05440 | -
Aspartate 1-decarboxylase | L-Aspartate + H+ → Beta-Alanine + CO2 | cytosol | 4.1.1.15, 4.1.1.11 | BWG_RS00665 | -
Pantothenate synthase | Beta-Alanine + ATP + (R)-Pantoate → AMP + H+ + (R)-Pantothenate + Diphosphate | cytosol | 6.3.2.1 | BWG_RS00675 | -
Pantothenate kinase | ATP + (R)-Pantothenate → D-4'-Phosphopantothenate + ADP + H+ | cytosol | 2.7.1.33 | BWG_RS20105 | -
Phosphopantothenate-cysteine ligase | D-4'-Phosphopantothenate + CTP + L-Cysteine → N-((R)-4-Phosphopantothenoyl)-L-cysteine + CMP + H+ + Diphosphate | cytosol | 6.3.2.5 | BWG_RS18360 | -
Phosphopantothenoylcysteine decarboxylase | N-((R)-4-Phosphopantothenoyl)-L-cysteine + H+ → CO2 + Pantetheine 4'-phosphate | cytosol | 4.1.1.36 | BWG_RS18360 | -
Pantetheine-phosphate adenylyltransferase | ATP + H+ + Pantetheine 4'-phosphate → Dephospho-CoA + Diphosphate | cytosol | 2.7.7.3 | BWG_RS18335 | -
Dephospho-CoA kinase | ATP + Dephospho-CoA → ADP + Coenzyme A + H+ | cytosol | 2.7.1.24 | BWG_RS00525 | -
Triphosphoribosyl-dephospho-CoA synthase | ATP + Dephospho-CoA → 2'-(5''-triphosphoribosyl)-3'-dephospho-CoA + Adenine | cytosol | 2.4.2.52 | citG [BWG_RS02720] | -
L-aspartate oxidase | L-Aspartate + O2 → Hydrogen peroxide + H+ + Iminoaspartate | cytosol | 1.4.3.16 | BWG_RS12875 | -
Quinolinate synthase | Dihydroxyacetone phosphate + Iminoaspartate → 2 H2O + Phosphate + Quinolinate | cytosol | 2.5.1.72 | BWG_RS03425 | -
Nicotinate-nucleotide diphosphorylase (carboxylating) | 2 H+ + 5-Phospho-alpha-D-ribose 1-diphosphate + Quinolinate → CO2 + Nicotinate D-ribonucleotide + Diphosphate | cytosol | 2.4.2.19 | BWG_RS00555 | -
Nicotinate-nucleotide dimethylbenzimidazole phosphoribosyltransferase | 5,6-Dimethylbenzimidazole + Nicotinate D-ribonucleotide → N1-(5-Phospho-alpha-D-ribosyl)-5,6-dimethylbenzimidazole + H+ + Nicotinate | cytosol | 2.4.2.21 | BWG_RS09860 | -
Alpha-ribazole 5-phosphate phosphatase | N1-(5-Phospho-alpha-D-ribosyl)-5,6-dimethylbenzimidazole + H2O → Phosphate + N1-(alpha-D-ribosyl)-5,6-dimethylbenzimidazole | cytosol | 3.1.3.73 | BWG_RS02845 | -
Adenosylcobalamin 5'-phosphate synthase | Adenosine-GDP-cobinamide + N1-(alpha-D-ribosyl)-5,6-dimethylbenzimidazole → Adenosylcobalamin + GMP + H+ | cytosol | 2.7.8.26 | cobS [BWG_RS09865] | -
Cob(I)alamin adenosyltransferase | ATP + Cob(I)alamin + H+ ⇌ Adenosylcobalamin + Inorganic triphosphate | cytosol | 2.5.1.17 | BWG_RS06065 | -
Cobinamide adenyltransferase | ATP + Cobinamide + H+ ⇌ Adenosyl cobinamide + Inorganic triphosphate | cytosol | 2.5.1.17 | BWG_RS06065 | -
Adenosyl cobinamide kinase | Adenosyl cobinamide + ATP → Adenosyl cobinamide phosphate + ADP + H+ | cytosol | 2.7.1.156 | BWG_RS09870 | -
Adenosyl cobinamide phosphate guanyltransferase | Adenosyl cobinamide phosphate + GTP + H+ → Adenosine-GDP-cobinamide + Diphosphate | cytosol | 2.7.7.62 | BWG_RS09870 | -
Adenosylcobalamin phosphate synthase | N1-(5-Phospho-alpha-D-ribosyl)-5,6-dimethylbenzimidazole + Adenosine-GDP-cobinamide → Adenosylcobalamin-phosphate + GMP + H+ | cytosol | - | cobS [BWG_RS09865] | -
Adenosylcobalamin phosphate phosphatase | Adenosylcobalamin-phosphate [cytosol] + H2O [periplasm] → Adenosylcobalamin [cytosol] + Phosphate [periplasm] | several | - | BWG_RS02845 | -
Nicotinic acid mononucleotide pyrophosphorylase | ATP + H2O + Nicotinate + 5-Phospho-alpha-D-ribose 1-diphosphate → ADP + Nicotinate D-ribonucleotide + Phosphate + Diphosphate | cytosol | 6.3.4.21 | BWG_RS04365 | -
L-aspartate oxidase | L-Aspartate + Ubiquinone-8 → H+ + Iminoaspartate + Ubiquinol-8 | cytosol | - | BWG_RS12875 | -
L-aspartate oxidase | L-Aspartate + Menaquinone 8 → H+ + Iminoaspartate + Menaquinol 8 | cytosol | - | BWG_RS12875 | -
L-aspartate oxidase | L-Aspartate + Fumarate → H+ + Iminoaspartate + Succinate | cytosol | 1.5.99 | BWG_RS12875 | -
Chorismate pyruvate lyase | Chorismate → 4-Hydroxybenzoate + Pyruvate | cytosol | 4.1.3.40 | BWG_RS20805 | -
Cyclic pyranopterin monophosphate synthase | GTP + H2O → Cyclic pyranopterin monophosphate + Diphosphate | cytosol | 4.1.99.18 | moaA [BWG_RS03595] and BWG_RS03605 | -
2,3-dihydroxybenzoylserine hydrolase | 2,3-dihydroxybenzoylserine + H2O → 2,3-Dihydroxybenzoate + L-Serine | cytosol | - | - | -
2,3-dihydro-2,3-dihydroxybenzoate dehydrogenase | 2,3-Dihydro-2,3-dihydroxybenzoate + Nicotinamide adenine dinucleotide ⇌ 2,3-Dihydroxybenzoate + H+ + Nicotinamide adenine dinucleotide - reduced | cytosol | 1.3.1.28 | BWG_RS02630 | -
2,3-dihydroxybenzoate adenylate synthase | 2,3-Dihydroxybenzoate + ATP + H+ → (2,3-Dihydroxybenzoyl)adenylate + Diphosphate | cytosol | 2.7.7.58 | entE [BWG_RS02620] | -
Enterochelin synthase | 3 (2,3-Dihydroxybenzoyl)adenylate + 3 L-seryl-AMP → 6 AMP + Enterochelin + 9 H+ | cytosol | - | BWG_RS02560 | -
(L-seryl)adenylate synthase | ATP + H+ + L-Serine ⇌ Diphosphate + L-seryl-AMP | cytosol | - | entF [BWG_RS02580] | -
3,4-Dihydroxy-2-butanone-4-phosphate synthase | D-Ribulose 5-phosphate → 3,4-dihydroxy-2-butanone 4-phosphate + Formate + H+ | cytosol | 4.1.99.12 | BWG_RS15240 | -
Riboflavin synthase | 4-(1-D-Ribitylamino)-5-aminouracil + 3,4-dihydroxy-2-butanone 4-phosphate → 6,7-Dimethyl-8-(1-D-ribityl)lumazine + 2 H2O + Phosphate | cytosol | 2.5.1.9, 2.5.1.78 | BWG_RS08160 | -
Riboflavin synthase | 2 6,7-Dimethyl-8-(1-D-ribityl)lumazine → 4-(1-D-Ribitylamino)-5-aminouracil + Riboflavin | cytosol | 2.5.1.9 | BWG_RS01680 | -
Flavin reductase (NAD) | H+ + Nicotinamide adenine dinucleotide - reduced + Riboflavin → Nicotinamide adenine dinucleotide + Reduced riboflavin | cytosol | 1.5.1.41, 1.5.1.36 | BWG_RS19425 | -
Flavin reductase | H+ + Nicotinamide adenine dinucleotide phosphate - reduced + Riboflavin → Nicotinamide adenine dinucleotide phosphate + Reduced riboflavin | cytosol | 1.5.1.41, 1.5.1.30 | BWG_RS19425 or (BWG_RS13815 and BWG_RS13820) | -
Riboflavin kinase | ATP + Riboflavin → ADP + FMN + H+ | cytosol | 2.7.1.26 | BWG_RS00120 | -
FMN adenylyltransferase | ATP + FMN + H+ → Flavin adenine dinucleotide oxidized + Diphosphate | cytosol | 2.7.7.2 | BWG_RS00120 | -
FMN reductase | FMN + H+ + Nicotinamide adenine dinucleotide - reduced → Reduced FMN + Nicotinamide adenine dinucleotide | cytosol | 1.5.1.41, 1.5.1.42, 1.5.1.36, 1.5.1.39, 1.5.1.- | BWG_RS04395 or BWG_RS19425 | -
FMN reductase | FMN + H+ + Nicotinamide adenine dinucleotide phosphate - reduced → Reduced FMN + Nicotinamide adenine dinucleotide phosphate | cytosol | 1.5.1.38, 1.5.1.39, 1.5.1.- | BWG_RS19425 or BWG_RS04395 or (BWG_RS13815 and BWG_RS13820) | -
1-Deoxy-D-xylulose kinase | ATP + 1-deoxy-D-xylulose → ADP + 1-deoxy-D-xylulose 5-phosphate + H+ | cytosol | 2.7.1 | BWG_RS17965 | -
Erythrose 4-phosphate dehydrogenase | D-Erythrose 4-phosphate + H2O + Nicotinamide adenine dinucleotide ⇌ 4-Phospho-D-erythronate + 2 H+ + Nicotinamide adenine dinucleotide - reduced | cytosol | 1.2.1.72 | BWG_RS14665 or BWG_RS08770 | -
Erythronate 4-phosphate (4per) dehydrogenase | 4-Phospho-D-erythronate + Nicotinamide adenine dinucleotide ⇌ H+ + Nicotinamide adenine dinucleotide - reduced + 2-Oxo-3-hydroxy-4-phosphobutanoate | cytosol | 1.1.1.290 | BWG_RS11550 | -
FAD reductase | Flavin adenine dinucleotide oxidized + H+ + Nicotinamide adenine dinucleotide - reduced → Flavin adenine dinucleotide reduced + Nicotinamide adenine dinucleotide | cytosol | 1.5.1.37, 1.5.1.36, 1.5.1.45 | BWG_RS19425 | -
FAD reductase | Flavin adenine dinucleotide oxidized + H+ + Nicotinamide adenine dinucleotide phosphate - reduced → Flavin adenine dinucleotide reduced + Nicotinamide adenine dinucleotide phosphate | cytosol | 1.5.1.45, 1.5.1.30 | BWG_RS13815 and BWG_RS13820 | -
GDP diphosphokinase | ATP + GDP → AMP + H+ + Guanosine 3',5'-bis(diphosphate) | cytosol | 2.7.6.5 | BWG_RS13920 or BWG_RS18415 | -
Guanosine-3',5'-bis(diphosphate) 3'-diphosphatase | H2O + Guanosine 3',5'-bis(diphosphate) → GDP + Diphosphate | cytosol | 3.1.7.2 | BWG_RS18415 | -
GTP diphosphokinase | ATP + GTP → AMP + Guanosine 3'-diphosphate 5'-triphosphate + H+ | cytosol | 2.7.6.5 | BWG_RS13920 | -
Guanosine 3'-diphosphate 5'-triphosphate 3'-diphosphatase | Guanosine 3'-diphosphate 5'-triphosphate + H2O → GTP + Diphosphate | cytosol | 3.1.7.2 | BWG_RS18415 | -
Guanosine-5'-triphosphate,3'-diphosphate diphosphatase | Guanosine 3'-diphosphate 5'-triphosphate + H2O → H+ + Phosphate + Guanosine 3',5'-bis(diphosphate) | cytosol | 3.6.1.40, 3.6.1.11 | BWG_RS19100 | -
Glutathione hydralase (periplasmic) | Reduced glutathione + H2O → Cys Gly + L-Glutamate | periplasm | 3.4.19.13 | BWG_RS17305 | -
GTP cyclohydrolase I | GTP + H2O → 2-Amino-4-hydroxy-6-(erythro-1,2,3-trihydroxypropyl)dihydropteridine triphosphate + Formate + H+ | cytosol | 3.5.4.16 | BWG_RS10700 | -
6-carboxy-5,6,7,8-tetrahydropterin synthase | 2-Amino-4-hydroxy-6-(erythro-1,2,3-trihydroxypropyl)dihydropteridine triphosphate + H2O → Acetaldehyde + 6-carboxy-5,6,7,8-tetrahydropterin + H+ + Inorganic triphosphate | cytosol | 4.1.2.50 | BWG_RS13825 | -
7-deaza-7-carboxyguanine synthase | 6-carboxy-5,6,7,8-tetrahydropterin + H+ → 7-deaza-7-carboxyguanine + Ammonium | cytosol | 4.3.99.3 | - | -
7-cyano-7-carbaguanine synthase | ATP + 7-deaza-7-carboxyguanine + Ammonium → ADP + H2O + H+ + Phosphate + 7-cyano-7-carbaguanine | cytosol | 6.3.4.20 | BWG_RS01830 | -
7-cyano-7-deazaguanine reductase | 3 H+ + 2 Nicotinamide adenine dinucleotide phosphate - reduced + 7-cyano-7-carbaguanine → 2 Nicotinamide adenine dinucleotide phosphate + 7-aminomethyl-7-deazaguanine | cytosol | 1.7.1.13 | BWG_RS13990 | -
Dihydroneopterin triphosphate pyrophosphatase | 2-Amino-4-hydroxy-6-(erythro-1,2,3-trihydroxypropyl)dihydropteridine triphosphate + H2O → Dihydroneopterin monophosphate + H+ + Diphosphate | cytosol | 3.6.1.67 | BWG_RS00505 or BWG_RS09240 | -
Dihydroneopterin monophosphate dephosphorylase | Dihydroneopterin monophosphate + H2O → Dihydroneopterin + Phosphate | cytosol | 3.6.1.- | - | -
Dihydroneopterin aldolase reversible | Dihydroneopterin ⇌ 6-hydroxymethyl dihydropterin + Glycolaldehyde | cytosol | 4.1.2.25 | BWG_RS15340 | -
6-hydroxymethyl-dihydropterin pyrophosphokinase | 6-hydroxymethyl dihydropterin + ATP → 6-hydroxymethyl-dihydropterin pyrophosphate + AMP + H+ | cytosol | 2.7.6.3 | BWG_RS00720 | -
Dihydroneopterin epimerase | Dihydroneopterin ⇌ Dihydromonapterin | cytosol | - | BWG_RS15340 | -
Dihydromonapterin reductase | Dihydromonapterin + H+ + Nicotinamide adenine dinucleotide phosphate - reduced → Nicotinamide adenine dinucleotide phosphate + Tetrahydromonapterin | cytosol | - | BWG_RS07865 | -
Dihydroneopterin triphosphate 2'-epimerase | 2-Amino-4-hydroxy-6-(erythro-1,2,3-trihydroxypropyl)dihydropteridine triphosphate ⇌ Dihydromonapterin-triphosphate | cytosol | 5.1.99. | folX [BWG_RS11465] | -
GTP cyclohydrolase II (25drapp) | GTP + 3 H2O → 2,5-Diamino-6-(ribosylamino)-4-(3H)-pyrimidinone 5'-phosphate + Formate + 2 H+ + Diphosphate | cytosol | 3.5.4.25 | BWG_RS06130 | -
Diaminohydroxyphosphoribosylaminopryrimidine deaminase (25drapp) | 2,5-Diamino-6-(ribosylamino)-4-(3H)-pyrimidinone 5'-phosphate + H2O + H+ → 5-Amino-6-(5'-phosphoribosylamino)uracil + Ammonium | cytosol | 3.5.4.26 | BWG_RS01675 | -
5-amino-6-(5-phosphoribosylamino)uracil reductase | 5-Amino-6-(5'-phosphoribosylamino)uracil + H+ + Nicotinamide adenine dinucleotide phosphate - reduced → 5-Amino-6-(5'-phosphoribitylamino)uracil + Nicotinamide adenine dinucleotide phosphate | cytosol | 1.1.1.193 | BWG_RS01675 | -
Pyrimidine phosphatase | 5-Amino-6-(5'-phosphoribitylamino)uracil + H2O → 4-(1-D-Ribitylamino)-5-aminouracil + Phosphate | cytosol | 3.1.3.104, 3.1.3.- | - | -
Isochorismate synthase | Chorismate ⇌ Isochorismate | cytosol | 5.4.4.2 | BWG_RS11270 | -
Isochorismatase | H2O + Isochorismate → 2,3-Dihydro-2,3-dihydroxybenzoate + Pyruvate | cytosol | 3.3.2.1 | BWG_RS02625 | -
Hydroxyethylthiazole kinase | 4-Methyl-5-(2-hydroxyethyl)-thiazole + ATP → 4-Methyl-5-(2-phosphoethyl)-thiazole + ADP + H+ | cytosol | 2.7.1.50 | BWG_RS10440 | -
Isochorismate synthase | Chorismate → Isochorismate | cytosol | 5.4.4.2 | BWG_RS02615 | -
Hydroxymethylpyrimidine kinase (ATP) | 4-Amino-5-hydroxymethyl-2-methylpyrimidine + ATP → 4-Amino-2-methyl-5-phosphomethylpyrimidine + ADP + H+ | cytosol | 2.7.1.49 | BWG_RS10435 or pdxK [BWG_RS12055] | -
Lipoate-ATP adenylate transferase | ATP + Lipoate → Lipoyl-AMP + Diphosphate | cytosol | 6.3.1.20, 2.7.7.63 | lplA [BWG_RS22675] | -
Lipoyl-adenylate protein ligase | Lipoyl-AMP → AMP + Lipoate (protein bound) | cytosol | - | lplA [BWG_RS22675] | -
Lipoyl(octanoyl) transferase | H+ + Octanoyl-ACP (n-C8:0ACP) → Acyl carrier protein + Octanoate (protein bound) | cytosol | - | BWG_RS02805 | -
Malonyl-CoA methyltransferase | S-Adenosyl-L-methionine + Malonyl CoA → S-Adenosyl-L-homocysteine + Malonyl-CoA methyl ester | cytosol | - | BWG_RS03570 | -
3-Oxo-glutaryl-[ACP] methyl ester synthase | H+ + Malonyl-[acyl-carrier protein] + Malonyl-CoA methyl ester → CO2 + Coenzyme A + 3-Oxo-glutaryl-[acyl-carrier protein] methyl ester | cytosol | - | BWG_RS05220 | -
3-Oxo-glutaryl-[ACP] methyl ester reductase | H+ + Nicotinamide adenine dinucleotide phosphate - reduced + 3-Oxo-glutaryl-[acyl-carrier protein] methyl ester → 3-Hydroxyglutaryl-[acyl-carrier protein] methyl ester + Nicotinamide adenine dinucleotide phosphate | cytosol | - | fabG [BWG_RS05230] | -
3-Oxo-glutaryl-[ACP] methyl ester dehydratase | 3-Hydroxyglutaryl-[acyl-carrier protein] methyl ester → Enoylglutaryl-[acyl-carrier protein] methyl ester + H2O | cytosol | 4.2.1.59 | BWG_RS00910 | -
Enoylglutaryl-[ACP] methyl ester reductase | Enoylglutaryl-[acyl-carrier protein] methyl ester + H+ + Nicotinamide adenine dinucleotide phosphate - reduced → Glutaryl-[acyl-carrier protein] methyl ester + Nicotinamide adenine dinucleotide phosphate | cytosol | 1.3.1.10 | BWG_RS06195 | -
3-Oxo-pimeloyl-[ACP] methyl ester synthase | Glutaryl-[acyl-carrier protein] methyl ester + H+ + Malonyl-[acyl-carrier protein] → Acyl carrier protein + CO2 + 3-Oxo-pimeloyl-[acyl-carrier protein] methyl ester | cytosol | - | BWG_RS11565 | -
3-Oxo-pimeloyl-[ACP] methyl ester reductase | H+ + Nicotinamide adenine dinucleotide phosphate - reduced + 3-Oxo-pimeloyl-[acyl-carrier protein] methyl ester → 3-Hydroxypimeloyl-[acyl-carrier protein] methyl ester + Nicotinamide adenine dinucleotide phosphate | cytosol | - | fabG [BWG_RS05230] | -
3-Oxo-pimeloyl-[ACP] methyl ester dehydratase | 3-Hydroxypimeloyl-[acyl-carrier protein] methyl ester → Enoylpimeloyl-[acyl-carrier protein] methyl ester + H2O | cytosol | 4.2.1.59 | BWG_RS00910 | -
Enoylpimeloyl-[ACP] methyl ester reductase | Enoylpimeloyl-[acyl-carrier protein] methyl ester + H+ + Nicotinamide adenine dinucleotide phosphate - reduced → Nicotinamide adenine dinucleotide phosphate + Pimeloyl-[acyl-carrier protein] methyl ester | cytosol | 1.3.1.10 | BWG_RS06195 | -
Pimeloyl-[ACP] methyl ester esterase | H2O + Pimeloyl-[acyl-carrier protein] methyl ester → Methanol + Pimeloyl-[acyl-carrier protein] | cytosol | 3.1.1.85 | BWG_RS17135 | -
NAD nucleosidase | H2O + Nicotinamide adenine dinucleotide → ADPribose + H+ + Nicotinamide | cytosol | 3.5.1.-, 3.2.2.5, 3.2.2.6 | - | -
Nicotinamidase | H2O + Nicotinamide → Nicotinate + Ammonium | cytosol | 3.5.1.19 | BWG_RS08715 | -
NADP phosphatase | H2O + Nicotinamide adenine dinucleotide phosphate → Nicotinamide adenine dinucleotide + Phosphate | cytosol | 3.1.3.2, 3.1.3.-, 3.1.3.1 | - | -
Octanoate non-lipoylated apo domain ligase | ATP + H+ + Octanoate (n-C8:0) → AMP + Octanoate (protein bound) + Diphosphate | cytosol | - | lplA [BWG_RS22675] | -
3-methyl-2-oxobutanoate hydroxymethyltransferase | 3-Methyl-2-oxobutanoate + H2O + 5,10-Methylenetetrahydrofolate → 2-Dehydropantoate + 5,6,7,8-Tetrahydrofolate | cytosol | 2.1.2.11 | BWG_RS00680 | -
2-dehydropantoate 2-reductase | 2-Dehydropantoate + H+ + Nicotinamide adenine dinucleotide phosphate - reduced → Nicotinamide adenine dinucleotide phosphate + (R)-Pantoate | cytosol | 1.1.1.169 | BWG_RS01730 or BWG_RS19080 | -
NAD diphosphatase | H2O + Nicotinamide adenine dinucleotide → AMP + 2 H+ + NMN | cytosol | 3.6.1.22, 3.6.1.9 | nudC [BWG_RS20220] or ligA [BWG_RS12020] | -
Nicotinamide-nucleotide amidase | H2O + NMN → Ammonium + Nicotinate D-ribonucleotide | cytosol | 3.5.1.42 | - | -
NMN nucleosidase | H2O + NMN → H+ + Nicotinamide + Alpha-D-Ribose 5-phosphate | cytosol | 3.2.2.14 | - | -
Nicotinamide-nucleotide adenylyltransferase | ATP + H+ + NMN → Nicotinamide adenine dinucleotide + Diphosphate | cytosol | 2.7.7.18, 2.7.7.1 | BWG_RS22695 or BWG_RS02850 | -
NAD kinase | ATP + Nicotinamide adenine dinucleotide → ADP + H+ + Nicotinamide adenine dinucleotide phosphate | cytosol | 2.7.1.23 | BWG_RS13090 | -
NAD synthase (nh3) | ATP + Deamino-NAD+ + Ammonium → AMP + H+ + Nicotinamide adenine dinucleotide + Diphosphate | cytosol | 6.3.5.1, 6.3.1.5 | BWG_RS08560 | -
Thiamine kinase | ATP + Thiamin → ADP + H+ + Thiamin monophosphate | cytosol | 2.7.1.89 | BWG_RS05295 | -
Nmn hydrolysis | H2O + NMN → Phosphate + N Ribosylnicotinamide | extracellular space | 3.1.3.5, 3.1.3.- | BWG_RS13825 | -
Tyrosine lyase | S-Adenosyl-L-methionine + Nicotinamide adenine dinucleotide phosphate - reduced + L-Tyrosine → P-Cresol + 5'-Deoxyadenosine + Dehydroglycine + H+ + L-Methionine + Nicotinamide adenine dinucleotide phosphate | cytosol | 4.1.99.19 | BWG_RS20190 | -
Biotin sulfoxide reductase | D-biotin d-sulfoxide + H+ + Nicotinamide adenine dinucleotide - reduced → Biotin + H2O + Nicotinamide adenine dinucleotide | cytosol | - | BWG_RS17890 | -
Ribosylnicotinamide kinase | ATP + N Ribosylnicotinamide → ADP + H+ + NMN | cytosol | 2.7.1.22 | BWG_RS22695 | -
Biotin sulfoxide reductase | D-biotin d-sulfoxide + H+ + Nicotinamide adenine dinucleotide phosphate - reduced → Biotin + H2O + Nicotinamide adenine dinucleotide phosphate | cytosol | 1.-.-.- | BWG_RS17890 | -

Subsystem: Cofactor and Prosthetic Group Biosynthesis